RHEA:74003: peniprequinolone + A = yaequinolone E + AH2

Left side:
- peniprequinolone: CHEBI:181572; formula C22H25NO5, charge 0; SMILES COc1ccc([C@@]2(O)c3c(ccc(CC=C(C)C)c3O)NC(=O)[C@@H]2OC)cc1
- A [hydrogen acceptor]: CHEBI:13193; formula R, charge 0; SMILES *
Right side:
- yaequinolone E: CHEBI:193077; formula C22H23NO5, charge 0; SMILES C=C(C)/C=C/c1ccc2c(c1O)[C@](O)(c1ccc(OC)cc1)[C@@H](OC)C(=O)N2
- AH2 [hydrogen donor]: CHEBI:17499; formula H2R, charge 0; SMILES [H]*[H]
Reaction SMILES (left to right): COC1=CC=C([C@@]2(O)C3=C(C=CC(CC=C(C)C)=C3O)NC(=O)[C@@H]2OC)C=C1.*>>C=C(C)/C=C/C1=C(O)C2=C(C=C1)NC(=O)[C@H](OC)[C@@]2(O)C1=CC=C(OC)C=C1.[H]*[H]
Status: approved, chemically balanced.
Cross-references: MetaCyc RXN-23345

Enzymes curated in Swiss-Prot (2 proteins, 2 organisms):
- Penicillium thymicola: penH, FAD-linked oxidoreductase penH (A0A1B2CTB4; physiological direction left-to-right; experimental; PMID:25859931)
- Aspergillus nidulans (strain FGSC A4 / ATCC 38163 / CBS 112.46 / NRRL 194 / M139) (Emericella nidulans): asqH, FAD-linked oxidoreductase asqF (Q5AR49; physiological direction left-to-right; by similarity)

Literature: PMID:25859931
